One subsystem of Konduru2020 - Genome-scale metabolic reconstruction and in silico analysis of rice leaf blight pathogen, Xanthomonas oryzae (BioModels MODEL1912100001), a genome-scale metabolic model of Xanthomonas oryzae: 8 reactions and 9 genes.

1. PA3N, EC 3.1.3.7
   H2O + 3'-Phosphoadenylyl sulfate → Adenosine 5'-phosphosulfate + Phosphate  (cytosol or cell or cytosol)
   Genes: XOO1788

2. H2SOR, EC 1.8.1.2
   3 H2O + Hydrogen sulfide + 3 NADP+ ⇌ 5 H+ + 3 NADPH + Sulfite  (cytosol or cell or cytosol)
   Genes: (XOO0407 or XOO3398) and XOO3400

3. Phosphoadenylyl-sulfate reductase (thioredoxin), EC 1.8.4.8
   3'-Phosphoadenylyl sulfate + Reduced thioredoxin ⇌ 2 H+ + Adenosine 3',5'-bisphosphate + Sulfite + Oxidized thioredoxin  (cytosol or cell or cytosol)
   Genes: XOO3401

4. A35P3PH, EC 3.1.3.7
   H2O + Adenosine 3',5'-bisphosphate ⇌ AMP + Phosphate  (cytosol or cell or cytosol)
   Genes: XOO1788

5. PST, EC 2.8.2.1
   3'-Phosphoadenylyl sulfate + Phenol ⇌ Aryl sulfate + Adenosine 3',5'-bisphosphate  (cytosol or cell or cytosol)
   Genes: XOO3800

6. ARSH, EC 3.1.6.1
   Aryl sulfate + H2O → 2 H+ + Phenol + Sulfate  (cytosol or cell or cytosol)
   Note: from reinhartii model

7. Sulfate adenylyltransferase, EC 2.7.7.4
   ATP + H+ + Sulfate → Adenosine 5'-phosphosulfate + Diphosphate  (cytosol or cell or cytosol)
   Genes: XOO3396 and XOO3397

8. Taurine dioxygenase, EC 1.14.11.17
   2-Oxoglutarate + O2 + Taurine → Aminoacetaldehyde + CO2 + H+ + Sulfite + Succinate  (cytosol or cell or cytosol)
   Genes: XOO3767

Genes: XOO1788, XOO3396, XOO3397, XOO0407, XOO3398, XOO3400, XOO3800, XOO3401, XOO3767

Subsystem: Sulfur metabolism